A pathway in Homo sapiens.

Interactions (the order is not curated; it follows the arrows of the diagram):
1. EIF2AK3 leads to NFE2L2
2. EIF2AK3 leads to EIF2A
3. EIF2A leads to ATF4 [nucleus]
4. ATF4 [nucleus] leads to (DNAJC3, DNAJB9, ASNS, DNAJB11, SULT1E1, NARS (NARS1), ATF3, DDIT3, BBC3, PPP1R15A, BCL2L11, TRIB3, WARS (WARS1))
5. ATF6 leads to ATF6 [nucleus]
6. ATF6 [nucleus] leads to (XBP1, HSP90B1, ERP27, CALR, DDIT3, HSPA5)
7. ERN1 leads to XBP1 [nucleus]
8. XBP1 [nucleus] leads to (UBE2E1, DNAJB9, PDIA6, EDEM1, XBP1, ATF6, HSPA5)

Also drawn, without a connecting line: HSPA5 [nucleus]

Genes and proteins (27): UBE2E1, DNAJB9, XBP1, PDIA6, EDEM1, NFE2L2, ATF4, EIF2A, ATF6, HSPA5, ERN1, EIF2AK3, HSP90B1, ERP27, CALR, DDIT3, DNAJC3, ASNS, DNAJB11, SULT1E1, NARS1, ATF3, BBC3, PPP1R15A, BCL2L11, TRIB3, WARS1

This is the pathway: Photodynamic therapy-induced unfolded protein response
Homo sapiens pathway, WikiPathways WP3613
Classified as: cancer; altered regulatory pathway

Photodynamic therapy may induce a proteotoxic stress response mediated by transcription factors heat shock factor 1 (HSF1), X-box binding protein 1 (XBP1), activating transcription factor (ATF) 6, and ATF4.


Proteins on this pathway have targeted assays available via the CPTAC Assay Portal.

Diagram labels: Proteotoxic stress; Gene transcription
References:
- Broekgaarden M et al. (2015) Tumor cell survival pathways activated by photodynamic therapy: a molecular basis for pharmacological inhibition strategies. Cancer Metastasis Rev. PMID 26516076
- Weijer R et al. (2015) Low-power photodynamic therapy induces survival signaling in perihilar cholangiocarcinoma cells. BMC Cancer. PMID 26705830